HIF1A: pathway-derived functional interactions
Reactome functional interaction network. Organism: Homo sapiens.

HIF1A acts on [activation, catalysis, expression control, inhibition, same complex, shared input] VHL.
HIF1A acts on [catalysis, inhibition, same complex, shared input] CCDC22, COMMD1, CUL2, ELOB, ELOC, RBX1.
HIF1A acts on [catalysis, same complex, shared input] RPS27A, UBA52, UBB, UBC.
HIF1A acts on [catalysis, shared input] UBE2D1, UBE2D2, UBE2D3.
HIF1A acts on [expression control, same complex, shared input] TP53.
HIF1A acts on [expression control, same reaction] NR3C1.
HIF1A acts on [expression control] ABCB1, ADM, ALAS2, ALDOA, B4GALT1, BHLHE40, BNIP3, CA9, CCL16, CCND1, CDKN1A, CXCL12, EDN1, ENO1, EPO, EPX, F3, FAM162A, FLT1, GAPDH, GBE1, GPX3, HIGD1A, HMOX1, HSP90B1, IGFBP1, ITGB2, KDR, LDHA, LEP, MAP4K2, MDK, NOS2, NR4A1, NT5E, PFKFB1, PFKFB2, PFKFB3, PFKFB4, PFKL, PGK1, PLIN2, PPT1, SLC2A1, TERT, TF, TFF3, TFRC, TGFB3, TIMP1, TUFT1, VEGFA, VEGFD.
HIF1A acts on and is acted on by [activation, catalysis, expression control, same complex, shared input] EGLN1.
HIF1A is acted on by [activation, catalysis, same complex, shared input] EGLN3.
HIF1A is acted on by [activation, catalysis] EGLN2, HIF1AN.
HIF1A is acted on by [activation] AKT1, NAA10, OS9.
HIF1A is acted on by [catalysis, same complex, shared input] LIMD1.
HIF1A is acted on by [catalysis] ADRM1, EGFR, GPNMB, HBEGF, LRRK2, MAPK1, MTOR, PSMA1, PSMA2, PSMA3, PSMA4, PSMA5, PSMA6, PSMA7, PSMB1, PSMB2, PSMB3, PSMB4, PSMB5, PSMB6, PSMB7, PSMC1, PSMC2, PSMC3, PSMC4, PSMC5, PSMC6, PSMD1, PSMD11, PSMD12, PSMD13, PSMD14, PSMD2, PSMD3, PSMD6, PSMD7, PSMD8, PTK6, SEM1.
HIF1A is acted on by [expression control, same complex, same reaction, shared input] SP1.
HIF1A is acted on by [expression control, same complex, shared input] ARNT.
HIF1A is acted on by [expression control] SREBF1.
HIF1A is functionally linked, without direction, to [same complex, same reaction, shared input] CREBBP, EP300.
HIF1A is functionally linked, without direction, to [same complex, shared input] CDKN2A, COPS5, HDAC7, HSP90AA1, NCOA1, NOTCH1, RACK1, SMAD3, SMAD4, USP19.
HIF1A is functionally linked, without direction, to [same reaction] CREB1, EPAS1, FOS, GATA2, HNF4A, JUN, JUND, NCOA2, PELP1.
HIF1A is functionally linked, without direction, to [shared input] HEY2, HIF3A.
HIF1A is inhibited by (-) [inhibition, shared input] CITED2.
HIF1A is inhibited by (-) [inhibition] UBXN7.